Pathway figure: Proposed biosynthetic pathway for legonmycins
Paper: The Enzymology of Organic Transformations: A Survey of Name Reactions in Biological Systems**. Chia-I Lin, et al. Angew Chem Int Ed Engl. ;56(13):3446-3489. PMC5477795, F47
